CPD66-39 (cpd26607) in ModelSEED biochemistry

formula C4H6O2R, charge -1; SMILES *CCCC(=O)[O-]

Synonyms: a 2,3,4-saturated fatty acid; a short-chain 2,3,4-saturated fatty acid; a straight chain 2,3,4-saturated fatty acid; an even numbered straight chain 2,3,4-saturated fatty acid

MetaCyc CPD66-39, Even-Straight-Chain-234-Sat-FA, Short-Chain-234-Saturated-Fatty-Acids

Formed in:
- H2O + Saturated-Fatty-Acyl-CoA <=> CoA + H+ + CPD66-39 (rxn27290, EC 3.1.2.2)
- Acetate + Saturated-Fatty-Acyl-CoA <=> Acetyl-CoA + CPD66-39 (rxn41232, EC 2.8.3.8)
Consumed in:
- ATP + CoA + CPD66-39 <=> PPi + AMP + Saturated-Fatty-Acyl-CoA (rxn19057, EC 6.2.1.3)
- O2 + CPD66-39 <=> 2R-HYDROPEROXY-FATTY-ACIDS (rxn23889, EC 1.13.11.-)
- ATP + ACP + CPD66-39 <=> PPi + AMP + Saturated-Fatty-Acyl-ACPs (rxn42697)
- ATP [inside] + CoA [inside] + H+ [outside] + CPD66-39 [outside] <=> PPi [inside] + AMP [inside] + H+ [inside] + Saturated-Fatty-Acyl-CoA [inside] (rxn43208)